One subsystem of Corynebacterium tuberculostearicum strain DSM 44922 (BioModels MODEL2407310001), a genome-scale metabolic model of Corynebacterium tuberculostearicum: 446 reactions and 172 genes (part 3 of 4).
The model assigns no subsystems; reactions are grouped by the KEGG pathway of their KEGG reaction, so a group may be only a fragment of its pathway.

229. Inositol transport in via proton symport
   H+ [extracellular space] + Myo-Inositol [extracellular space] -> H+ [cytosol] + Myo-Inositol [cytosol]
   Genes: WP_005323927.1
   MetaNetX MNXR100841

230. L-alanyl-L-glutamate transport via diffusion (extracellular to periplasm)
   L-alanine-L-glutamate [extracellular space] <-> L-alanine-L-glutamate [periplasm]
   Rhea 35135, 35136; MetaNetX MNXR101005

231. L Alaninylglutamate  LalaLglu  transport via ABC system  periplasm
   L-alanine-L-glutamate [periplasm] + ATP [cytosol] + H2O [cytosol] -> L-alanine-L-glutamate [cytosol] + ADP [cytosol] + H+ [cytosol] + Phosphate [cytosol]
   Genes: WP_179386848.1 and WP_179386849.1

232. Lactose transport via proton symport
   H+ [extracellular space] + Lactose [extracellular space] -> H+ [cytosol] + Lactose [cytosol]
   Rhea 28867, 28868; MetaNetX MNXR101025

233. Lactose transport via proton aniport (periplasm)
   H+ [periplasm] + Lactose [cytosol] -> H+ [cytosol] + Lactose [periplasm]
   Genes: WP_179386692.1 or WP_179387429.1
   Rhea 28863, 28864; MetaNetX MNXR101026

234. Leucylleucine transport via diffusion  extracellular to periplasm
   Leucylleucine [extracellular space] <-> Leucylleucine [periplasm]

235. L leucylleucine  leuleu  transport via ABC system  periplasm
   ATP [cytosol] + H2O [cytosol] + Leucylleucine [periplasm] -> ADP [cytosol] + H+ [cytosol] + Leucylleucine [cytosol] + Phosphate [cytosol]
   Genes: WP_179386848.1 and WP_179386849.1

236. L-leucine transport via ABC system
   ATP [cytosol] + H2O [cytosol] + L-Leucine [extracellular space] -> ADP [cytosol] + H+ [cytosol] + L-Leucine [cytosol] + Phosphate [cytosol]
   Genes: WP_005323288.1 or WP_179387560.1
   Rhea 29807, 29808; MetaNetX MNXR101054

237. L leucine reversible transport via proton symport
   H+ [extracellular space] + L-Leucine [extracellular space] -> H+ [cytosol] + L-Leucine [cytosol]
   Genes: WP_179386843.1 or WP_179387112.1 or (WP_005325868.1 and WP_179387112.1)
   MetaNetX MNXR101055

238. Tripeptide transport
   ATP [cytosol] + H2O [cytosol] + Lysine-glutamine-glycine tripeptide [extracellular space] -> ADP [cytosol] + H+ [cytosol] + Lysine-glutamine-glycine tripeptide [cytosol] + Phosphate [cytosol]
   Genes: WP_179386885.1

239. L lactate reversible transport via proton symport
   H+ [extracellular space] + L-Lactate [extracellular space] -> H+ [cytosol] + L-Lactate [cytosol]
   Genes: WP_167313634.1
   Rhea 29415, 29416; MetaNetX MNXR101277

240. L-lactate transport via diffusion (extracellular to periplasm)
   L-Lactate [extracellular space] <-> L-Lactate [periplasm]
   Rhea 34987, 34988; MetaNetX MNXR100999

241. L-lactate reversible transport via proton symport (periplasm)
   H+ [periplasm] + L-Lactate [periplasm] -> H+ [cytosol] + L-Lactate [cytosol]
   Genes: WP_167313634.1
   Rhea 29415, 29416; MetaNetX MNXR101277

242. Maltose transport via ABC system, EC 3.6.3.19
   ATP [cytosol] + H2O [cytosol] + Maltose [extracellular space] -> ADP [cytosol] + H+ [cytosol] + Maltose [cytosol] + Phosphate [cytosol]
   Genes: WP_179387490.1 or (WP_005322533.1 and I6I74_RS01280 and WP_179387463.1 and WP_179387622.1)
   Rhea 22132, 22133; MetaNetX MNXR101362

243. Malate transport via proton symport (2 H)
   2 H+ [extracellular space] + L-Malate [extracellular space] -> 2 H+ [cytosol] + L-Malate [cytosol]
   Genes: WP_179386302.1
   Rhea 29339, 29340; MetaNetX MNXR101370

244. Namalate symporter
   L-Malate [extracellular space] + Sodium [extracellular space] -> L-Malate [cytosol] + Sodium [cytosol]
   Genes: WP_005323181.1
   MetaNetX MNXR101368

245. Na+/malate symporter
   L-Malate [extracellular space] + Sodium [extracellular space] -> L-Malate [periplasm] + Sodium [periplasm]
   MetaNetX MNXR101368

246. Malate transport via proton symport (3 H) (periplasm)
   3 H+ [periplasm] + L-Malate [periplasm] -> 3 H+ [cytosol] + L-Malate [cytosol]
   Genes: WP_179386474.1 or WP_179386511.1
   MetaNetX MNXR101371

247. D-mannose transport via PEP:Pyr PTS
   D-Mannose [extracellular space] + Phosphoenolpyruvate [cytosol] -> D-Mannose 6-phosphate [cytosol] + Pyruvate [cytosol]
   Genes: WP_179387482.1 or (WP_005325102.1 and WP_179386612.1) or (WP_005325102.1 and WP_179386612.1 and WP_179387482.1)
   MetaNetX MNXR101401

248. N  2 methyl 3 5 dinitrophenyl  4 methyl 3 5 dinitroaniline extrusion pump
   N 2 methyl 3 5 dinitrophenyl 4 methyl 3 5 dinitroaniline [cytosol] + H+ [periplasm] -> N 2 methyl 3 5 dinitrophenyl 4 methyl 3 5 dinitroaniline [extracellular space] + H+ [cytosol]

249. D-methionine transport via ABC system
   ATP [cytosol] + H2O [cytosol] + D-Methionine [extracellular space] -> ADP [cytosol] + H+ [cytosol] + D-Methionine [cytosol] + Phosphate [cytosol]
   Genes: WP_005322668.1 or WP_034667888.1 or (WP_005322668.1 and WP_005326808.1 and WP_179387417.1)
   Rhea 29767, 29768; MetaNetX MNXR101472

250. L-Methionine S-oxide transport via ABC system
   ATP [cytosol] + H2O [cytosol] + L-Methionine Sulfoxide [extracellular space] -> ADP [cytosol] + H+ [cytosol] + L-Methionine Sulfoxide [cytosol] + Phosphate [cytosol]
   Genes: WP_179387417.1

251. L-Methionine R-oxide transport via ABC system
   ATP [cytosol] + H2O [cytosol] + L-methionine-R-sulfoxide [extracellular space] -> ADP [cytosol] + H+ [cytosol] + L-methionine-R-sulfoxide [cytosol] + Phosphate [cytosol]
   Genes: WP_179387417.1

252. L-methionine transport via ABC system
   ATP [cytosol] + H2O [cytosol] + L-Methionine [extracellular space] -> ADP [cytosol] + H+ [cytosol] + L-Methionine [cytosol] + Phosphate [cytosol]
   Genes: WP_005322668.1 or WP_005323288.1 or WP_005326808.1 or WP_179387560.1 or (WP_005322668.1 and WP_005326808.1) or (WP_005322668.1 and WP_179387417.1) or (WP_005322668.1 and WP_005326808.1 and WP_179387417.1)
   Rhea 29779, 29780; MetaNetX MNXR101489

253. L-methionine transport via diffusion (extracellular to periplasm)
   L-Methionine [extracellular space] <-> L-Methionine [periplasm]
   MetaNetX MNXR101493

254. L-methionine transport via ABC system (periplasm)
   ATP [cytosol] + H2O [cytosol] + L-Methionine [periplasm] -> ADP [cytosol] + H+ [cytosol] + L-Methionine [cytosol] + Phosphate [cytosol]
   Genes: WP_005322668.1 or WP_034667888.1 or (WP_005322668.1 and WP_005326808.1)
   Rhea 29779, 29780; MetaNetX MNXR101489

255. Na+/fumarate symporter
   Fumarate [extracellular space] + Sodium [extracellular space] -> Fumarate [cytosol] + Sodium [cytosol]
   Genes: WP_005323181.1

256. Mannitol transport via PEP:Pyr PTS
   D-Mannitol [extracellular space] + Phosphoenolpyruvate [cytosol] -> D-Mannitol 1-phosphate [cytosol] + Pyruvate [cytosol]
   Genes: WP_005325102.1 and WP_179386612.1
   MetaNetX MNXR101677

257. NAabc
   ATP [cytosol] + H2O [cytosol] + Sodium [extracellular space] -> ADP [cytosol] + H+ [cytosol] + Sodium [cytosol] + Phosphate [cytosol]
   Genes: WP_005325217.1

258. Sodium transport out via ABC system, EC 3.6.3.15, 3.6.3.7
   ATP [cytosol] + H2O [cytosol] + Sodium [cytosol] -> ADP [cytosol] + H+ [cytosol] + Sodium [extracellular space] + Phosphate [cytosol]
   Genes: WP_005325217.1
   Rhea 14633, 14634; MetaNetX MNXR101802

259. Sodium transport (uniport)
   Sodium [extracellular space] -> Sodium [cytosol]
   Genes: WP_179387272.1
   Rhea 34963, 34964; MetaNetX MNXR101804

260. Sodium proton antiporter  HNA is 11
   H+ [extracellular space] + Sodium [cytosol] -> H+ [cytosol] + Sodium [extracellular space]
   Genes: WP_005325630.1 or WP_179386669.1 or WP_179387012.1 or WP_179387069.1 or WP_179387272.1
   Rhea 29419, 29420; MetaNetX MNXR101803

261. Sodium proton antiporter (H:NA is 2)
   2 H+ [extracellular space] + Sodium [cytosol] -> 2 H+ [cytosol] + Sodium [extracellular space]
   Genes: (WP_005325630.1 and WP_179386669.1) or (WP_005325630.1 and WP_179386669.1 and WP_179387012.1 and WP_179387013.1)
   Rhea 29251, 29252; MetaNetX MNXR101915

262. Ammonia transport via diffusion (extracellular to periplasm)
   Ammonium [extracellular space] <-> Ammonium [periplasm]
   Genes: none (spontaneous)
   Rhea 28747, 28748; MetaNetX MNXR101950

263. Ammonia reversible transport (periplasm)
   Ammonium [periplasm] <-> Ammonium [cytosol]
   Genes: none (spontaneous)
   Rhea 28747, 28748; MetaNetX MNXR101950

264. Nickel transport via diffusion (extracellular to periplasm)
   Nickel [extracellular space] <-> Nickel [periplasm]
   Rhea 29831, 29832; MetaNetX MNXR101958

265. Nickel transport via ABC system (uptake, periplasm), EC 3.6.3.24
   ATP [cytosol] + H2O [cytosol] + Nickel [periplasm] -> ADP [cytosol] + H+ [cytosol] + Nickel [cytosol] + Phosphate [cytosol]
   Genes: WP_179386620.1 or WP_179387399.1 or (WP_179386847.1 and WP_179386849.1)
   Rhea 15557, 15558; MetaNetX MNXR101959

266. Nickle (Ni+2) ABC transporter (periplasm), EC 3.6.3.24
   ATP [cytosol] + H2O [cytosol] + Nickel [cytosol] -> ADP [cytosol] + H+ [cytosol] + Nickel [periplasm] + Phosphate [cytosol]
   Genes: WP_179387245.1
   Rhea 15557, 15558; MetaNetX MNXR101955

267. Nickle (Ni+2) transport out via proton antiport (periplasm)
   H+ [periplasm] + Nickel [cytosol] -> H+ [cytosol] + Nickel [periplasm]
   Genes: I6I74_RS09495
   MetaNetX MNXR101956

268. Nickel transport out via antiport (periplasm)
   H+ [periplasm] + Potassium [periplasm] + Nickel [cytosol] -> H+ [cytosol] + Potassium [cytosol] + Nickel [periplasm]
   Genes: WP_179386683.1
   MetaNetX MNXR101957

269. Potassium transport out via proton antiport (periplasm)
   H+ [periplasm] + Potassium [cytosol] -> H+ [cytosol] + Potassium [periplasm]
   Genes: WP_179387011.1
   Rhea 29467, 29468; MetaNetX MNXR100939

270. Cadmium (Cd+2) transport out via proton antiport (periplasm)
   Cadmium [cytosol] + H+ [periplasm] + Potassium [periplasm] -> Cadmium [periplasm] + H+ [cytosol] + Potassium [cytosol]
   Genes: WP_179386683.1
   MetaNetX MNXR96498

271. Cadmium (Cd+2) transport via diffusion (extracellular to periplasm)
   Cadmium [extracellular space] <-> Cadmium [periplasm]
   Rhea 28707, 28708; MetaNetX MNXR96499

272. Cadmium (+2) transport in via permease (no H+)
   Cadmium [periplasm] -> Cadmium [cytosol]
   Rhea 28707, 28708; MetaNetX MNXR96499

273. Cadmium transport out via ABC system, EC 3.6.3.3, 3.6.3.46
   ATP [cytosol] + Cadmium [cytosol] + H2O [cytosol] -> ADP [cytosol] + Cadmium [extracellular space] + H+ [cytosol] + Phosphate [cytosol]
   Genes: WP_179387245.1
   Rhea 12132, 12133; MetaNetX MNXR96495

274. Cadmium (Cd+2) ABC transporter (periplasm), EC 3.6.3.3, 3.6.3.46
   ATP [cytosol] + Cadmium [cytosol] + H2O [cytosol] -> ADP [cytosol] + Cadmium [periplasm] + H+ [cytosol] + Phosphate [cytosol]
   Genes: WP_179387245.1
   Rhea 12132, 12133; MetaNetX MNXR96495

275. Cadmium (Cd+2) transport out via proton antiport (periplasm)
   Cadmium [cytosol] + H+ [periplasm] -> Cadmium [periplasm] + H+ [cytosol]
   Genes: I6I74_RS09495
   Rhea 28739, 28740; MetaNetX MNXR96497

276. Potassium transport out via proton antiport
   H+ [extracellular space] + Potassium [cytosol] -> H+ [cytosol] + Potassium [extracellular space]
   Genes: WP_005325630.1 or WP_179386669.1 or WP_179387012.1
   Rhea 29467, 29468; MetaNetX MNXR100939

277. Potassium ABC transporter, EC 3.6.3.10, 3.6.3.12
   ATP [cytosol] + H2O [cytosol] + Potassium [extracellular space] -> ADP [cytosol] + H+ [cytosol] + Potassium [cytosol] + Phosphate [cytosol]
   Genes: WP_049358996.1 and WP_049358998.1 and WP_179387225.1
   Rhea 16777, 16778; MetaNetX MNXR100657

278. Potassium reversible transport  via proton symport
   H+ [extracellular space] + Potassium [extracellular space] -> H+ [cytosol] + Potassium [cytosol]
   Genes: WP_023021931.1 or WP_080971212.1 or WP_179387132.1
   Rhea 28490, 28491; MetaNetX MNXR100951

279. Cobalt transport out via proton antiporter (periplasm)
   Co2+ [cytosol] + H+ [periplasm] + Potassium [periplasm] -> Co2+ [periplasm] + H+ [cytosol] + Potassium [cytosol]
   Genes: WP_179386683.1
   MetaNetX MNXR96822

280. Cobalt II transport via ABC system periplasm I
   ATP [cytosol] + Co2+ [periplasm] + H2O [cytosol] -> ADP [cytosol] + Co2+ [cytosol] + H+ [cytosol] + Phosphate [cytosol]
   Genes: I6I74_RS04580 or WP_179386620.1
   Rhea 32779, 32780; MetaNetX MNXR96862

281. Cobalt (Co+2) ABC transporter (periplasm)
   ATP [cytosol] + Co2+ [cytosol] + H2O [cytosol] -> ADP [cytosol] + Co2+ [periplasm] + H+ [cytosol] + Phosphate [cytosol]
   Genes: WP_179386620.1 or WP_179387245.1
   Rhea 32779, 32780; MetaNetX MNXR96819

282. Cobalt (Co+2) transport out via proton antiport (periplasm)
   Co2+ [cytosol] + H+ [periplasm] -> Co2+ [periplasm] + H+ [cytosol]
   Genes: I6I74_RS09495
   MetaNetX MNXR96820

283. Cobalt (Co+2) transport via diffusion (extracellular to cytoplasm)
   Co2+ [cytosol] <-> Co2+ [extracellular space]
   Genes: WP_005324749.1
   Rhea 28578, 28579; MetaNetX MNXR96821

284. Cobalt transport via ABC system
   ATP [cytosol] + Co2+ [extracellular space] + H2O [cytosol] -> ADP [cytosol] + Co2+ [cytosol] + H+ [cytosol] + Phosphate [cytosol]
   Genes: WP_040425170.1 or WP_179386620.1 or WP_179387184.1 or (WP_179386517.1 and WP_179386620.1 and WP_179386621.1)
   Rhea 32779, 32780; MetaNetX MNXR96862

285. Copper  Cu2  transport out via proton antiport  periplasm
   Copper [cytosol] + H+ [periplasm] + Potassium [periplasm] -> Copper [periplasm] + H+ [cytosol] + Potassium [cytosol]
   Genes: WP_179386683.1

286. Copper transport via ABC system (periplasm), EC 3.6.3.4
   ATP [cytosol] + Copper [periplasm] + H2O [cytosol] -> ADP [cytosol] + Copper [cytosol] + H+ [cytosol] + Phosphate [cytosol]
   Genes: WP_049377866.1 and WP_150850867.1
   Rhea 10376, 10377; MetaNetX MNXR96952

287. Copper (Cu+2) ABC transporter (periplasm), EC 3.6.3.4
   ATP [cytosol] + Copper [cytosol] + H2O [cytosol] -> ADP [cytosol] + Copper [periplasm] + H+ [cytosol] + Phosphate [cytosol]
   Genes: WP_179387245.1
   Rhea 10376, 10377; MetaNetX MNXR96950

288. Copper export via ATPase, EC 3.6.3.4
   ATP [cytosol] + Copper [cytosol] + H2O [cytosol] -> ADP [cytosol] + Copper [extracellular space] + H+ [cytosol] + Phosphate [cytosol]
   Genes: WP_179387144.1 or WP_179387213.1 or (WP_005328297.1 and WP_179387144.1 and WP_179387213.1)
   Rhea 10376, 10377; MetaNetX MNXR96950

289. Copper transport via ABC system, EC 3.6.3.4
   ATP [cytosol] + Copper [extracellular space] + H2O [cytosol] -> ADP [cytosol] + Copper [cytosol] + H+ [cytosol] + Phosphate [cytosol]
   Genes: WP_179387144.1
   Rhea 10376, 10377; MetaNetX MNXR96952

290. Potassium ABC transporter (periplasm), EC 3.6.3.10, 3.6.3.12
   ATP [cytosol] + H2O [cytosol] + Potassium [periplasm] -> ADP [cytosol] + H+ [cytosol] + Potassium [cytosol] + Phosphate [cytosol]
   Genes: WP_179387225.1 or WP_179387226.1
   Rhea 16777, 16778; MetaNetX MNXR100657

291. Potassium transport in via proton symport (periplasm)
   H+ [periplasm] + Potassium [periplasm] -> H+ [cytosol] + Potassium [cytosol]
   Genes: WP_179387627.1
   Rhea 28490, 28491; MetaNetX MNXR100951

292. Zinc transport out via antiport (periplasm)
   H+ [periplasm] + Potassium [periplasm] + Zinc [cytosol] -> H+ [cytosol] + Potassium [cytosol] + Zinc [periplasm]
   Genes: WP_179386683.1
   MetaNetX MNXR105279

293. Zinc (Zn+2) transport via ABC system (periplasm), EC 3.6.3.5
   ATP [cytosol] + H2O [cytosol] + Zinc [periplasm] -> ADP [cytosol] + H+ [cytosol] + Phosphate [cytosol] + Zinc [cytosol]
   Genes: WP_005322958.1 or WP_179387399.1 or (WP_005322958.1 and WP_179387349.1) or (WP_049377866.1 and WP_150850867.1)
   Rhea 29795, 29796; MetaNetX MNXR105281

294. Zinc (Zn+2) ABC transporter, efflux (periplasm), EC 3.6.3.5
   ATP [cytosol] + H2O [cytosol] + Zinc [cytosol] -> ADP [cytosol] + H+ [cytosol] + Phosphate [cytosol] + Zinc [periplasm]
   Genes: WP_179387245.1
   Rhea 20621, 20622; MetaNetX MNXR105277

295. Zinc (Zn+2) transport out via proton antiport (periplasm)
   H+ [periplasm] + Zinc [cytosol] -> H+ [cytosol] + Zinc [periplasm]
   Genes: I6I74_RS09495
   Rhea 28839, 28840; MetaNetX MNXR105278

296. Nickel transport via ABC system, EC 3.6.3.24
   ATP [cytosol] + H2O [cytosol] + Nickel [extracellular space] -> ADP [cytosol] + H+ [cytosol] + Nickel [cytosol] + Phosphate [cytosol]
   Genes: WP_034667888.1 or WP_040425170.1 or (WP_179386849.1 and WP_179386898.1)
   Rhea 15557, 15558; MetaNetX MNXR101959

297. NMN permease
   NMN [extracellular space] -> NMN [cytosol]
   Rhea 28482, 28483; MetaNetX MNXR101972

298. Oxygen transport via diffusion (extracellular to periplasm)
   O2 [extracellular space] <-> O2 [periplasm]
   Genes: none (spontaneous)
   MetaNetX MNXR102090

299. O2 transport via diffusion (periplasm)
   O2 [periplasm] <-> O2 [cytosol]
   Genes: none (spontaneous)
   MetaNetX MNXR102090

300. Oxaloacetate decarboxylase sodium pump
   H+ [cytosol] + 2 Sodium [cytosol] + Oxaloacetate [cytosol] -> CO2 [cytosol] + 2 Sodium [periplasm] + Pyruvate [cytosol]
   MetaNetX MNXR102098

301. Octadecenoate (n-C18:1) transport via facilitated irreversible diffusion (extracellular to periplasm)
   Octadecenoate (n-C18:1) [extracellular space] -> Octadecenoate (n-C18:1) [periplasm]
   Rhea 33655, 33656; MetaNetX MNXR99110

302. Fatty-acid-CoA ligase (octadecenoate transport via vectoral Co-A coupling)
   ATP [cytosol] + CoA [cytosol] + H+ [periplasm] + Octadecenoate (n-C18:1) [periplasm] -> AMP [cytosol] + H+ [cytosol] + Octadecenoyl-CoA (n-C18:1CoA) [cytosol] + Diphosphate [cytosol]
   Genes: WP_179387323.1 or WP_179387324.1 or WP_179387326.1
   MetaNetX MNXR99173

303. Octanoate transport via diffusion (extracellular to periplasm)
   Octanoate (n-C8:0) [extracellular space] <-> Octanoate (n-C8:0) [periplasm]
   Rhea 29759, 29760; MetaNetX MNXR99126

304. Fatty-acid-CoA ligase (octanoate transport via vectoral Co-A coupling)
   ATP [cytosol] + CoA [cytosol] + H+ [periplasm] + Octanoate (n-C8:0) [periplasm] -> AMP [cytosol] + H+ [cytosol] + Octanoyl-CoA (n-C8:0CoA) [cytosol] + Diphosphate [cytosol]
   Genes: WP_179387323.1 or WP_179387324.1 or WP_179387326.1
   Rhea 51824, 51825; MetaNetX MNXR99206

305. Phosphatidate transport via ABC system (n-C14:0, periplasm)
   ATP [cytosol] + H2O [cytosol] + 1,2-ditetradecanoyl-sn-glycerol 3-phosphate [cytosol] -> ADP [cytosol] + H+ [cytosol] + 1,2-ditetradecanoyl-sn-glycerol 3-phosphate [periplasm] + Phosphate [cytosol]
   Genes: I6I74_RS04305 or WP_179386841.1
   MetaNetX MNXR102305

306. Phosphatidate transport via ABC system (n-C16:0, periplasm)
   ATP [cytosol] + H2O [cytosol] + 1,2-dihexadecanoyl-sn-glycerol 3-phosphate [cytosol] -> ADP [cytosol] + H+ [cytosol] + 1,2-dihexadecanoyl-sn-glycerol 3-phosphate [periplasm] + Phosphate [cytosol]
   Genes: I6I74_RS04305 or WP_179386841.1
   MetaNetX MNXR102307

307. Phosphatidate transport via ABC system (n-C18:0, periplasm)
   ATP [cytosol] + H2O [cytosol] + 1,2-dioctadecanoyl-sn-glycerol 3-phosphate [cytosol] -> ADP [cytosol] + H+ [cytosol] + 1,2-dioctadecanoyl-sn-glycerol 3-phosphate [periplasm] + Phosphate [cytosol]
   Genes: I6I74_RS04305 or WP_179386841.1
   MetaNetX MNXR102309

308. Phosphatidylethanolamine transport via ABC system (n-C12:0, periplasm)
   ATP [cytosol] + H2O [cytosol] + Phosphatidylethanolamine (didodecanoyl, n-C12:0) [cytosol] -> ADP [cytosol] + H+ [cytosol] + Phosphatidylethanolamine (didodecanoyl, n-C12:0) [periplasm] + Phosphate [cytosol]
   Genes: I6I74_RS04305 or WP_179386841.1
   MetaNetX MNXR102441

309. Phosphatidylethanolamine transport via ABC system (n-C14:1, periplasm)
   ATP [cytosol] + H2O [cytosol] + Phosphatidylethanolamine (ditetradec-7-enoyl, n-C14:1) [cytosol] -> ADP [cytosol] + H+ [cytosol] + Phosphatidylethanolamine (ditetradec-7-enoyl, n-C14:1) [periplasm] + Phosphate [cytosol]
   Genes: I6I74_RS04305 or WP_179386841.1
   MetaNetX MNXR102443

310. Phosphatidylethanolamine transport via ABC system (n-C16:0, periplasm)
   ATP [cytosol] + H2O [cytosol] + Phosphatidylethanolamine (dihexadecanoyl, n-C16:0) [cytosol] -> ADP [cytosol] + H+ [cytosol] + Phosphatidylethanolamine (dihexadecanoyl, n-C16:0) [periplasm] + Phosphate [cytosol]
   Genes: I6I74_RS04305 or WP_179386841.1
   MetaNetX MNXR102444

311. Phosphatidylethanolamine transport via ABC system (n-C16:1, periplasm)
   ATP [cytosol] + H2O [cytosol] + Phosphatidylethanolamine (dihexadec-9enoyl, n-C16:1) [cytosol] -> ADP [cytosol] + H+ [cytosol] + Phosphatidylethanolamine (dihexadec-9enoyl, n-C16:1) [periplasm] + Phosphate [cytosol]
   Genes: I6I74_RS04305 or WP_179386841.1
   MetaNetX MNXR102445

312. Phenylethanol extrusiont via ABC system
   ATP [cytosol] + H2O [cytosol] + Phenylethyl alcohol [cytosol] -> ADP [cytosol] + H+ [cytosol] + Phenylethyl alcohol [extracellular space] + Phosphate [cytosol]
   Genes: WP_049361522.1

313. Phenylethylalcohol transport
   Phenylethyl alcohol [cytosol] <-> Phenylethyl alcohol [extracellular space]

314. Phosphatidylglycerol transport via ABC system (n-C14:0, periplasm)
   ATP [cytosol] + H2O [cytosol] + Phosphatidylglycerol (ditetradecanoyl, n-C14:0) [cytosol] -> ADP [cytosol] + H+ [cytosol] + Phosphatidylglycerol (ditetradecanoyl, n-C14:0) [periplasm] + Phosphate [cytosol]
   Genes: I6I74_RS04305 or WP_179386841.1
   MetaNetX MNXR102517

315. Phosphatidylglycerol transport via ABC system (n-C14:1, periplasm)
   ATP [cytosol] + H2O [cytosol] + Phosphatidylglycerol (ditetradec-7-enoyl, n-C14:1) [cytosol] -> ADP [cytosol] + H+ [cytosol] + Phosphatidylglycerol (ditetradec-7-enoyl, n-C14:1) [periplasm] + Phosphate [cytosol]
   Genes: I6I74_RS04305 or WP_179386841.1
   MetaNetX MNXR102518

316. Phosphatidylglycerol transport via ABC system (n-C16:0, periplasm)
   ATP [cytosol] + H2O [cytosol] + Phosphatidylglycerol (dihexadecanoyl, n-C16:0) [cytosol] -> ADP [cytosol] + H+ [cytosol] + Phosphatidylglycerol (dihexadecanoyl, n-C16:0) [periplasm] + Phosphate [cytosol]
   Genes: I6I74_RS04305 or WP_179386841.1
   MetaNetX MNXR102519

317. Phosphatidylglycerol transport via ABC system (n-C18:0, periplasm)
   ATP [cytosol] + H2O [cytosol] + Phosphatidylglycerol (dioctadecanoyl, n-C18:0) [cytosol] -> ADP [cytosol] + H+ [cytosol] + Phosphatidylglycerol (dioctadecanoyl, n-C18:0) [periplasm] + Phosphate [cytosol]
   Genes: I6I74_RS04305 or WP_179386841.1
   MetaNetX MNXR102521

318. Phosphatidylglycerol transport via ABC system (n-C18:1, periplasm)
   ATP [cytosol] + H2O [cytosol] + Phosphatidylglycerol (dioctadec-11-enoyl, n-C18:1) [cytosol] -> ADP [cytosol] + H+ [cytosol] + Phosphatidylglycerol (dioctadec-11-enoyl, n-C18:1) [periplasm] + Phosphate [cytosol]
   Genes: I6I74_RS04305 or WP_179386841.1
   MetaNetX MNXR102524

319. Phosphatidylglycerophosphate transport via ABC system (n-C16:0, periplasm)
   ATP [cytosol] + H2O [cytosol] + Phosphatidylglycerophosphate (dihexadecanoyl, n-C16:0) [cytosol] -> ADP [cytosol] + H+ [cytosol] + Phosphatidylglycerophosphate (dihexadecanoyl, n-C16:0) [periplasm] + Phosphate [cytosol]
   Genes: I6I74_RS04305 or WP_179386841.1
   MetaNetX MNXR102553

320. Heme transport
   Protoheme C34H30FeN4O4 [extracellular space] <-> Protoheme C34H30FeN4O4 [cytosol]
   Genes: WP_179387084.1 or WP_179387269.1
   MetaNetX MNXR102625

321. PHEabc
   ATP [cytosol] + H2O [cytosol] + L-Phenylalanine [extracellular space] -> ADP [cytosol] + H+ [cytosol] + L-Phenylalanine [cytosol] + Phosphate [cytosol]
   Genes: WP_005323288.1 or WP_179387560.1

322. Phosphate transport via ABC system, EC 3.6.3.27
   ATP [cytosol] + H2O [cytosol] + Phosphate [extracellular space] -> ADP [cytosol] + H+ [cytosol] + 2 Phosphate [cytosol]
   Genes: WP_005324054.1 or pstA or I6I74_RS00025 or (WP_049378494.1 and WP_179386948.1) or (WP_179386948.1 and WP_179386949.1) or (WP_049378494.1 and WP_179386948.1 and WP_179386949.1)
   Rhea 24440, 24441; MetaNetX MNXR102870

323. Phosphate reversible transport via symport (periplasm)
   H+ [periplasm] + Phosphate [periplasm] -> H+ [cytosol] + Phosphate [cytosol]
   Rhea 29939, 29940; MetaNetX MNXR102872

324. Phosphate transport via diffusion (extracellular to periplasm)
   Phosphate [extracellular space] <-> Phosphate [periplasm]
   Rhea 32823, 32824; MetaNetX MNXR102871

325. Pantothenate reversible transport via proton symport
   H+ [extracellular space] + (R)-Pantothenate [extracellular space] -> H+ [cytosol] + (R)-Pantothenate [cytosol]
   Genes: WP_179386201.1
   MetaNetX MNXR103053

326. Propanoyl phosphate transport (transport mechanism unknown - evidence from biolog data)
   Propanoyl phosphate [extracellular space] <-> Propanoyl phosphate [cytosol]

327. Propionate transport via diffusion
   Propionate (n-C3:0) [extracellular space] <-> Propionate (n-C3:0) [periplasm]
   MetaNetX MNXR103094

328. H+/Propionate symporter (periplasm)
   H+ [periplasm] + Propionate (n-C3:0) [periplasm] -> H+ [cytosol] + Propionate (n-C3:0) [cytosol]
   Genes: WP_179386201.1
   MetaNetX MNXR103092

329. Na+/Propionate symporter (periplasm)
   Sodium [periplasm] + Propionate (n-C3:0) [periplasm] -> Sodium [cytosol] + Propionate (n-C3:0) [cytosol]
   Genes: WP_179386201.1 or WP_179386350.1
   MetaNetX MNXR103093

330. L-Prolinylglycine transport via diffusion (extracellular to periplasm)
   L-Prolinylglycine [extracellular space] <-> L-Prolinylglycine [periplasm]
   MetaNetX MNXR103191

331. L-Prolinylglycine (Pro-Gly) transport via ABC system (periplasm)
   ATP [cytosol] + H2O [cytosol] + L-Prolinylglycine [periplasm] -> ADP [cytosol] + H+ [cytosol] + Phosphate [cytosol] + L-Prolinylglycine [cytosol]
   Genes: WP_179386847.1 or (WP_179386848.1 and WP_179386849.1)
   MetaNetX MNXR103190

Subsystem: Transport reactions